CSTF1 (cleavage stimulation factor, 3 pre-RNA, subunit 1, 50kDa)
Signalling relations curated in SPIKE. Organism: Homo sapiens.

- Member of: CstF (complex)
- Upstream: E2F4 inhibits (-) CSTF1 by transcription regulation. Generated from Curie catalysis cre1109 and reaction () [Calzone 2008, PMID 18319725]